A scenario is the conversion of a defined substrate into a defined product. Each reaction list is pooled over the scenarios named above it and their alternative paths, so a single conversion may use only some of its reactions.

Scenarios: Diacylglycerol to Diacylglycerol3P; Diacylglycerol3P to Cardiolipin; Diacylglycerol3P to Phosphatidylethanolamine; Glycerate3P to Diacylglycerol3P; GlyceroneP to Diacylglycerol3P (4 paths)
  NADH + H+ + D-Glyceraldehyde => NAD + Glycerol (EC 1.1.1.-, 1.1.1.1, 1.1.1.21)
  ATP + Glycerol <=> ADP + H+ + Glycerol-3-phosphate (EC 2.7.1.30)
  NAD + Glycerol-3-phosphate <=> NADH + H+ + Glycerone-phosphate (EC 1.1.1.8, 1.1.1.94)
  Glycerone-phosphate + FADH2 => FAD + Glycerol-3-phosphate (EC 1.1.5.3, 1.1.99.5)
  NADP + Glycerol-3-phosphate <=> NADPH + H+ + Glycerone-phosphate (EC 1.1.1.94)
  H2O + NAD + D-Glyceraldehyde => NADH + 2 H+ + Glycerate (EC 1.2.1.3)
  ATP + Glycerate <=> ADP + H+ + 3-Phosphoglycerate (EC 2.7.1.31)
  O2 + Glycerol-3-phosphate => H2O2 + Glycerone-phosphate (EC 1.1.3.21)
  H+ + Glycerol-3-phosphate + Acyl-CoA <=> CoA + 1-Acyl-sn-glycerol 3-phosphate (EC 2.3.1.15)
  H2O + CDP-diacylglycerol <=> CMP + 2 H+ + 1,2-diacyl-sn-glycerol 3-phosphate (EC 3.6.1.26)
  CTP + H+ + 1,2-diacyl-sn-glycerol 3-phosphate <=> PPi + CDP-diacylglycerol (EC 2.7.7.41)
  L-Serine + CDP-diacylglycerol <=> CMP + H+ + ps_BS (EC 2.7.8.8)
  H+ + ps_BS <=> CO2 + Phosphatidylethanolamine (EC 4.1.1.65)
  Glycerol-3-phosphate + CDP-diacylglycerol <=> CMP + H+ + Phosphatidylglycerophosphate (EC 2.7.8.5)
  H2O + Phosphatidylglycerophosphate <=> Phosphate + Phosphatidylglycerol (EC 3.1.3.27)
  CDP-diacylglycerol + Phosphatidylglycerol <=> CMP + H+ + Cardiolipin (EC 2.7.8.-)
  H2O + 1,2-diacyl-sn-glycerol 3-phosphate <=> Phosphate + 1,2-Diacyl-sn-glycerol (EC 3.1.3.4, 3.1.3.81)
  ATP + 1,2-Diacyl-sn-glycerol <=> ADP + H+ + 1,2-diacyl-sn-glycerol 3-phosphate (EC 2.7.1.107)
  CoA + 2 H+ + 1,2-diacyl-sn-glycerol 3-phosphate <=> 1-Acyl-sn-glycerol 3-phosphate + Acyl-CoA (EC 2.3.1.51)

Name of this SEED subsystem: Glycerolipid and Glycerophospholipid Metabolism in Bacteria